Organism: Pseudomonas entomophila (strain DSM 28517 / CCUG 61470 / CECT 7985 / L48)

Member: 7-cyano-7-deazaguanine synthase, gene queC (PSEEN4083), UniProt Q1I6F8, EC 6.3.4.20
  7-carboxy-7-carbaguanine + NH4(+) + 2 ATP => 7-cyano-7-carbaguanine + 2 AMP + 2 diphosphate + 2 H(+) [RHEA:27982]
  7-carboxy-7-carbaguanine + ATP + H(+) => 7-carboxyadenylyl-7-carbaguanine + diphosphate [RHEA:85175]
  7-carboxyadenylyl-7-carbaguanine + NH4(+) => 7-amido-7-carbaguanine + AMP + 2 H(+) [RHEA:85179]
  7-amido-7-carbaguanine + ATP => 7-iminomethyladenylyl-7-carbaguanine + diphosphate [RHEA:85183]
  7-iminomethyladenylyl-7-carbaguanine => 7-cyano-7-carbaguanine + AMP + H(+) [RHEA:85187]
  Cofactors: Zn(2+)
  Function: Catalyzes the ATP-dependent conversion of 7-carboxy-7-deazaguanine (CDG) to 7-cyano-7-deazaguanine (preQ(0)).
  Evidence for the pathway: by sequence model

Pathway: 7-cyano-7-deazaguanine biosynthesis (purine metabolism) in Pseudomonas entomophila (strain DSM 28517 / CCUG 61470 / CECT 7985 / L48).
